fatty acid synthesis in Arabidopsis thaliana
Subsystem of OptFlux repository model Arabidopsis_core_model, a genome-scale metabolic model of Arabidopsis thaliana. It holds 2 reactions and 7 genes.

reaction | equation | compartment | EC | gene rule | PMID
A-CoA carboxylase | ATP + Acetyl-Coenzyme A + Bicarbonate -> H+, proton + ADP + Orthophosphate + Malonyl-Coenzyme A | chloroplast | 6.4.1.2 | (CAC1 [AT5G16390] or BCCP2 [AT5G15530]) and CAC2 [AT5G35360] and 2*(CAC3 [AT2G38040]) and 2*(accD [ATCG00500]) | -
M-CoA:ACP malonyltransferase | Malonyl-Coenzyme A + Acyl-carrier protein -> CoA + Malonyl-acyl-carrier-protein | chloroplast | 2.3.1.39 | EMB3147 [AT2G30200] | -